A KEGG ortholog group

Reactions catalysed:
- S-Adenosyl-L-methionine + L-Histidine-[translation elongation factor 2] <=> 5'-Methylthioadenosine + Peptide 2-(3-carboxy-3-aminopropyl)-L-histidine (R10455)

Diseases:
- Developmental delay with short stature, dysmorphic facial features, and sparse hair (H02368)

Functional classification:
- KEGG Orthology (KO) > Brite Hierarchies > Protein families: genetic information processing > Translation factors
- Enzymes > 2. Transferases > 2.5  Transferring alkyl or aryl groups, other than methyl groups > 2.5.1  Transferring alkyl or aryl groups, other than methyl groups (only sub-subclass identified to date) > 2.5.1.108  this ortholog
- Translation factors > Eukaryotic type > Elongation factors > Elongation associated factors

Name of this ortholog: 2-(3-amino-3-carboxypropyl)histidine synthase
KEGG ortholog K07561
Symbol: DPH1, dph2
EC: 2.5.1.108

Genes in model organisms:
- Homo sapiens (human): DPH1
- Mus musculus (house mouse): Dph1
- Drosophila melanogaster (fruit fly): Dph1
- Caenorhabditis elegans (nematode): dph-1
- Saccharomyces cerevisiae (budding yeast): DPH1
- Arabidopsis thaliana (thale cress): AT5G62030
- Rattus norvegicus (rat): Dph1
- Danio rerio (zebrafish): dph1
- Schizosaccharomyces pombe (fission yeast): dph1
- Oryza sativa japonica (Japanese rice): P0643F09.5

Cross-references:
- COG: COG1736

References:
- Zhang Y et al. Diphthamide biosynthesis requires an organic radical generated by an iron-sulphur enzyme. Nature 465:891-6 (2010) doi:10.1038/nature09138
- Liu S et al. Identification of the proteins required for biosynthesis of diphthamide, the target of bacterial ADP-ribosylating toxins on translation elongation factor 2. Mol Cell Biol 24:9487-97 (2004) doi:10.1128/MCB.24.21.9487-9497.2004
